L-tryptophan biosynthesis in Klebsiella variicola (strain 342) (Klebsiella pneumoniae)

Class: Amino-acid biosynthesis

Sub-pathway: L-tryptophan from chorismate
Step 5 of 5: Tryptophan synthase alpha chain, gene trpA (KPK_3183), UniProt B5XT03, EC 4.2.1.20
  (1S,2R)-1-C-(indol-3-yl)glycerol 3-phosphate + L-serine = D-glyceraldehyde 3-phosphate + L-tryptophan + H2O [RHEA:10532]
  Evidence for the pathway: by sequence model
Step 5 of 5: Tryptophan synthase beta chain, gene trpB (KPK_3182), UniProt B5XT02, EC 4.2.1.20
  (1S,2R)-1-C-(indol-3-yl)glycerol 3-phosphate + L-serine = D-glyceraldehyde 3-phosphate + L-tryptophan + H2O [RHEA:10532]
  Cofactors: pyridoxal 5'-phosphate
  Evidence for the pathway: by sequence model
